Reaction catalysed:
- FAD + H2O = FMN + AMP + 2 H(+)
Rhea reactions: FAD + H2O = FMN + AMP + 2 H(+) (RHEA:13889)
Cofactors recorded on its proteins: Mg(2+) (14), Co(2+) (10), K(+) (8), Mn(2+) (2)
Pathways recorded on its proteins:
- Cofactor biosynthesis; FAD biosynthesis; FAD from FMN (9)

Swiss-Prot proteins (14 in 11 organisms):
- Arabidopsis thaliana (Mouse-ear cress): NUDT23 (P93740)
- Caenorhabditis briggsae: flad-1 (Q626I0)
- Chlamydomonas reinhardtii (Chlamydomonas smithii): FADS1 (A0A2K3D179)
- Danio rerio (Zebrafish) (Brachydanio rerio): flad1 (Q68EH8)
- Homo sapiens (Human): FLAD1 (Q8NFF5), NUDT6 (P53370)
- Mesocricetus auratus (Golden hamster): FLAD1 (A0A1U8CC89)
- Mus musculus (Mouse): Flad1 (Q8R123), Nudt6 (Q8CH40)
- Pongo abelii (Sumatran orangutan) (Pongo pygmaeus abelii): FLAD1 (Q5RCH4)
- Rattus norvegicus (Rat): Flad1 (D4A4P4), Nudt6 (P70563)
- Saccharomyces cerevisiae (strain ATCC 204508 / S288c) (Baker's yeast): FPY1 (Q03219)
- Xenopus laevis (African clawed frog): flad1 (Q6ING7)

This is EC 3.6.1.18, FAD diphosphatase.
Other names: FAD pyrophosphatase
Class: Hydrolases (EC 3.-.-.-) > Acting on acid anhydrides (EC 3.6.-.-) > In phosphorus-containing anhydrides (EC 3.6.1.-)
Comments:
- The plant enzyme also hydrolyzes NAD(+) and NADH; the animal enzyme hydrolyzes NAD(+) and CoA at about half of the rate of hydrolysis of FAD.
- May be identical with EC 3.6.1.9.
